Pathway figure: Activation of ATM signaling predicted by IPA-based pathway analysis
Paper: Uncovering Potential Roles of Differentially Expressed Genes, Upstream Regulators, and Canonical Pathways in Endometriosis Using an In Silico Genomics Approach. Zeenat Mirza, et al. Diagnostics (Basel). 2020 Jun;10(6):416. PMC7344784, F5
Text mining of the figure suggests these Homo sapiens genes: ATM, 100187907, H2AX, ATF2, MDM2, ZEB1, MDC1, BID, ATR, CDK2

Caption: Activation of ATM signaling predicted by IPA-based pathway analysis. Pathway genes were overlaid to the DEGs, with upregulated ones shown in shades of red and downregulated ones shown in green.
